An enzyme

Reaction
  (2Z,6E)-farnesyl diphosphate = (-)-gamma-cadinene + diphosphate

Reactions in KEGG
  2-cis,6-trans-Farnesyl diphosphate <=> (-)-gamma-Cadinene + Diphosphate (R09610)

Substrates
  (2Z,6E)-farnesyl diphosphate

Products
  (-)-gamma-cadinene; diphosphate

This enzyme is (-)-gamma-cadinene synthase [(2Z,6E)-farnesyl diphosphate cyclizing].
EC 4.2.3.62
Class: Lyases > Carbon-oxygen lyases > Acting on phosphates
Systematic name: (2Z,6E)-farnesyl-diphosphate diphosphate-lyase [(-)-gamma-cadinene-forming]
Also called: (-)-gamma-cadinene cyclase

Comment
  Isolated from the liverwort Heteroscyphus planus. cf EC 4.2.3.92 (+)-gamma-cadinene synthase.

History
  EC 4.2.3.62 created 2011, modified 2011

References
  Nabeta K et al. In vitro biosynthesis of cadinanes by cell-free extracts of cultured cells of Heteroscyphus planus. J Chem Soc, Perkin Trans 1 2065-2070 (1997)
